RHEA:12132: ABC-type Cd(2+) transporter

Enzyme classification: EC 7.2.2.2, ABC-type Cd(2+) transporter; EC 7.2.2.21, Cd(2+)-exporting ATPase
Equation: Cd(2+)(in) + ATP + H2O = Cd(2+)(out) + ADP + phosphate + H(+)
Left side:
- Cd(2+) [cadmium(2+)] (inside): CHEBI:48775; formula Cd, charge 2; SMILES [Cd+2]
- ATP [ATP(4−)]: CHEBI:30616; formula C10H12N5O13P3, charge -4; SMILES Nc1ncnc2c1ncn2[C@@H]1O[C@H](COP(=O)([O-])OP(=O)([O-])OP(=O)([O-])[O-])[C@@H](O)[C@H]1O
- H2O [water]: CHEBI:15377; formula H2O, charge 0; SMILES O
Right side:
- Cd(2+) [cadmium(2+)] (outside): CHEBI:48775; formula Cd, charge 2; SMILES [Cd+2]
- ADP [ADP(3−)]: CHEBI:456216; formula C10H12N5O10P2, charge -3; SMILES Nc1ncnc2c1ncn2[C@@H]1O[C@H](COP(=O)([O-])OP(=O)([O-])[O-])[C@@H](O)[C@H]1O
- phosphate [hydrogenphosphate]: CHEBI:43474; formula HO4P, charge -2; SMILES O=P([O-])([O-])O
- H(+) [hydron]: CHEBI:15378; formula H, charge 1; SMILES [H+]
Reaction SMILES (left to right): [Cd+2].NC1=NC=NC2=C1N=CN2[C@@H]1O[C@H](COP(=O)([O-])OP(=O)([O-])OP(=O)([O-])[O-])[C@@H](O)[C@H]1O.[H]O[H]>>[Cd+2].NC1=NC=NC2=C1N=CN2[C@@H]1O[C@H](COP(=O)([O-])OP(=O)([O-])[O-])[C@@H](O)[C@H]1O.O=P([O-])([O-])O.[H+]
Status: approved, transport across a membrane, chemically balanced.
Gene Ontology function: GO:0008551 P-type cadmium transporter activity
Cross-references: EcoCyc 3.6.3.3-RXN; MetaCyc 3.6.3.3-RXN; MetaCyc RXN-21035

Enzymes curated in Swiss-Prot (21 proteins, 14 organisms):
- Bacillus subtilis (strain 168): cadA, Cadmium, zinc and cobalt-transporting ATPase (O32219; experimental; PMID:11934502, PMID:12779235)
- Escherichia coli (strain K12): zntA, Zinc/cadmium/lead-transporting P-type ATPase (P37617; experimental; PMID:10660539, PMID:17326661, PMID:9405611)
- Oryza sativa subsp. japonica (Rice): HMA2, Cadmium/zinc-transporting ATPase HMA2 (A3BF39; experimental; PMID:22123790); HMA3, Cadmium/zinc-transporting ATPase HMA3 (Q8H384; experimental; PMID:20823253)
- Saccharomyces cerevisiae (strain ATCC 204508 / S288c) (Baker's yeast): PCA1, P-type cation-transporting ATPase (P38360; experimental; PMID:10743563, PMID:17107946); YCF1, Metal resistance protein YCF1 (P39109; experimental; PMID:8626454); YOR1, Oligomycin resistance ATP-dependent permease YOR1 (P53049; physiological direction left-to-right; experimental; PMID:16814918)
- Staphylococcus aureus: cadA, Cadmium-transporting ATPase (P20021; experimental; PMID:1530844); cadA, Probable cadmium-transporting ATPase (P37386; by similarity)
- Alkalihalophilus pseudofirmus (strain ATCC BAA-2126 / JCM 17055 / OF4) (Bacillus pseudofirmus): cadA, Probable cadmium-transporting ATPase (P30336; by similarity)
- Arabidopsis thaliana (Mouse-ear cress): HMA4, Putative cadmium/zinc-transporting ATPase HMA4 (O64474); HMA3, Cadmium/zinc-transporting ATPase HMA3 (P0CW78); HMA1, Probable cadmium/zinc-transporting ATPase HMA1, chloroplastic (Q9M3H5); HMA2, Cadmium/zinc-transporting ATPase HMA2 (Q9SZW4)
- Helicobacter felis: cadA, Cadmium, zinc and cobalt-transporting ATPase (Q9RQB4)
- Helicobacter pylori (strain ATCC 700392 / 26695) (Campylobacter pylori): cadA, Cadmium, zinc and cobalt-transporting ATPase (Q59465)
- Helicobacter pylori (strain J99 / ATCC 700824) (Campylobacter pylori J99): cadA, Cadmium, zinc and cobalt-transporting ATPase (Q9ZL53)
- Listeria monocytogenes: cadA, Probable cadmium-transporting ATPase (Q60048; by similarity)
- Listeria monocytogenes serovar 1/2a (strain ATCC BAA-679 / EGD-e): cadA, Probable cadmium-transporting ATPase (P58414; by similarity)
- Shigella sonnei (strain Ss046): zntA, Zinc/cadmium/lead-transporting P-type ATPase (Q3YW59; by similarity)
- Staphylococcus aureus (strain MRSA252): cadA, Probable cadmium-transporting ATPase (Q6GIX1; by similarity)

Literature: PMID:7843081, PMID:9889977, PMID:8626454
